Causal activity model. Organism: Mus musculus.

1. activity of Comt [mutant phenotype: PMID 30237900]
   occurs in: placenta [PMID 30237900]
   is causally upstream of or within gene expression [mutant phenotype: PMID 30237900]

2. activity of Comt [mutant phenotype: PMID 30237900]
   is causally upstream of or within artery development [mutant phenotype: PMID 30237900]

3. activity of Comt [mutant phenotype: PMID 30237900]
   is causally upstream of or within multicellular organism growth [mutant phenotype: PMID 30237900]

4. activity of Comt [mutant phenotype: PMID 30237900]
   is causally upstream of or within cholesterol efflux [mutant phenotype: PMID 30237900]

5. activity of Comt [mutant phenotype: PMID 30237900]
   is causally upstream of or within kidney development [mutant phenotype: PMID 30237900]

6. activity of Comt [mutant phenotype: PMID 30237900]
   is causally upstream of or within regulation of blood pressure [mutant phenotype: PMID 30237900]

7. activity of Comt [mutant phenotype: PMID 30237900]
   is causally upstream of or within response to xenobiotic stimulus [mutant phenotype: PMID 30237900]

Gene products: Comt

Model: Comt mouse PMID:30237900